Pathway figure: The metabolites generated from alternative vitamin D metabolic pathway
Paper: Exploring vitamin D metabolism and function in cancer. Sang-Min Jeon, et al. Exp Mol Med. 2018 Apr;50(4):20. PMC5938036, F2
Text mining of the figure suggests these Homo sapiens genes: CYP27B1, CYP24A1, CYP11A1, VDR, CYP27A1, RORA
